# TC 1.A: α-Type Channels

α-Type channels. Transmembrane channel proteins of this class are ubiquitously found in the membranes of all types of organisms from bacteria to higher eukaryotes. These transporters usually catalyze movement of solutes by an energy-independent process by passage through a transmembrane aqueous pore or channel without evidence for a carrier-mediated mechanism. These channel proteins usually consist largely of α-helical spanners, although β-strands may be present and may even contribute to the channel. Outer membrane porin-type channel proteins are excluded from this class and are instead included in class 1.B.
1.A.21 The Bcl-2 (Bcl-2) Family
1.A.31 The Annexin (Annexin) Family

1.A.1  The Voltage-gated Ion Channel (VIC) Superfamily
1.A.2  The Inward Rectifier K+ Channel (IRK-C) Family
1.A.3  The Ryanodine-Inositol 1,4,5-triphosphate Receptor Ca2+ Channel (RIR-CaC) Family
1.A.4  The Transient Receptor Potential Ca2+/Cation Channel (TRP-CC) Family
1.A.5  The Polycystin Cation Channel (PCC) Family
1.A.6  The Epithelial Na+ Channel (ENaC) Family
1.A.7  The ATP-gated P2X Receptor Cation Channel (P2X Receptor) Family
1.A.8  The Major Intrinsic Protein (MIP) Family
1.A.9  The Neurotransmitter Receptor, Cys loop, Ligand-gated Ion Channel (LIC) Family
1.A.10  The Glutamate-gated Ion Channel (GIC) Family of Neurotransmitter Receptors
1.A.11  The Ammonium Transporter Channel (Amt) Family
1.A.12  The Intracellular Chloride Channel (CLIC) Family
1.A.13  The Epithelial Chloride Channel (E-ClC) Family
1.A.14  The Calcium Transporter A (CaTA) Family (formerly the Testis-Enhanced Gene Transfer (TEGT) Family)
1.A.15  The Non-selective Cation Channel-2 (NSCC2) Family
1.A.16  The Formate-Nitrite Transporter (FNT) Family
1.A.17  The Calcium-dependent Chloride Channel (Ca-ClC) Family
1.A.18  The Chloroplast Envelope Anion Channel-forming Tic110 (Tic110) Family
1.A.19  The Type A Influenza Virus Matrix-2 Channel (M2-C) Family
1.A.20  The BCL2/Adenovirus E1B-interacting Protein 3 (BNip3) Family
1.A.21  The Bcl-2 (Bcl-2) Family
1.A.22  The Large Conductance Mechanosensitive Ion Channel (MscL) Family
1.A.23  The Small Conductance Mechanosensitive Ion Channel (MscS) Family
1.A.24  The Gap Junction-forming Connexin (Connexin) Family
1.A.25  The Gap Junction-forming Innexin (Innexin) Family
1.A.26  The Mg2+ Transporter-E (MgtE) Family
1.A.27  The Phospholemman (PLM) Family
1.A.28  The Urea Transporter (UT) Family
1.A.29  The Urea/Amide Channel (UAC) Family
1.A.30  The H+- or Na+-translocating Bacterial Flagellar Motor/ExbBD Outer Membrane Transport Energizer (Mot/Exb) Superfamily
1.A.31  The Annexin (Annexin) Family
1.A.32  The Type B Influenza Virus NB Channel (NB-C) Family
1.A.33  The Cation Channel-forming Heat Shock Protein-70 (Hsp70) Family
1.A.34  The Bacillus Gap Junction-like Channel-forming Complex (GJ-CC) Family
1.A.35  The CorA Metal Ion Transporter (MIT) Family
1.A.36  The Intracellular Chloride Channel (ICC) Family
1.A.37  The CD20 Ca2+ Channel (CD20) Family
1.A.38  The Golgi pH Regulator (GPHR) Family
1.A.39  The Type C Influenza Virus CM2 Channel (CM2-C) Family
1.A.40  The Human Immunodeficiency Virus Type I, HIV-1 (Retrovirdiac) Vpu Channel (Vpu-C) Family
1.A.41  The Avian Reovirus p10 Viroporin/Glutamine Dumper 1 (p10 Viroporin/GDU1) Family
1.A.42  The HIV Viral Protein R (Vpr) Family
1.A.43  The Camphor Resistance or Fluoride Exporter (Fluc) Family
1.A.44  The Pore-forming Tail Tip pb2 Protein of Phage T5 (T5-pb2) Family
1.A.45  The Phage P22 Injectisome (P22 Injectisome) Family
1.A.46  The Anion Channel-forming Bestrophin (Bestrophin) Family
1.A.47  The Nucleotide-sensitive Anion-selective Channel, ICln (ICln) Family
1.A.48  The Anion Channel Tweety (Tweety) Family
1.A.49  The Human Coronavirus ns12.9 Viroporin (ns12.9) Family
1.A.50  The Phospholamban (Ca2+-channel and Ca2+-ATPase Regulator) (PLB) Family
1.A.51  The Voltage-gated Proton Channel (VPC) Family
1.A.52  The Ca2+ Release-activated Ca2+ (CRAC) Channel (CRAC-C) Family
1.A.53  The Hepatitis C Virus P7 Viroporin Cation-selective Channel (HCV-P7) Family
1.A.54  The Presenilin ER Ca2+ Leak Channel (Presenilin) Family
1.A.55  The Synaptic Vesicle-Associated Ca2+ Channel, Flower (Flower) Family
1.A.56  The Copper Transporter (Ctr) Family
1.A.57  The Human SARS Coronavirus Viroporin (SARS-VP) Family
1.A.58  The Type B Influenza Virus Matrix Protein 2 (BM2-C) Family
1.A.59  The Bursal Disease Virus Pore-Forming Peptide, Pep46 (Pep46) Family
1.A.60  The Mammalian Reovirus Pre-forming Peptide, Mu-1 (Mu-1) Family
1.A.61  The Insect Nodavirus Channel-forming Chain F (Gamma-Peptide) Family
1.A.62  The Homotrimeric Cation Channel (TRIC) Family
1.A.63  The Ignicoccus Outer Membrane α-helical Porin (I-OMP) Family
1.A.64  The Plasmolipin (Plasmolipin) Family
1.A.65  The Coronavirus Viroporin E Protein (Viroporin E) Family
1.A.66  The Pardaxin (Pardaxin) Family
1.A.67  The Membrane Mg2+ Transporter (MMgT) Family
1.A.68  The Viral Small Hydrophobic Viroporin (V-SH) Family
1.A.69  The Heteromeric Odorant Receptor Channel (HORC) Family
1.A.70  The Molecule Against Microbes A (MamA) Family
1.A.71  The Brain Acid-soluble Protein Channel (BASP1 Channel) Family
1.A.72  The Mercuric Ion Pore (Mer) Superfamily
1.A.73  The Colicin Lysis Protein (CLP) Family
1.A.74  The Mitsugumin 23 (MG23) Family
1.A.75  The Mechanical Nociceptor, Piezo (Piezo) Family
1.A.76  The Magnesium Transporter1 (MagT1) Family
1.A.77  The Mg2+/Ca2+ Uniporter (MCU) Family
1.A.78  The K+-selective Channel in Endosomes and Lysosomes (KEL) Family
1.A.79  The Cholesterol Uptake Protein (ChUP) or Double Stranded RNA Uptake Family
1.A.80  The NS4a Viroportin (NS4a) Family
1.A.81  The Low Affinity Ca2+ Channel (LACC) Family
1.A.82  The LHFPL Tetraspan Protein (LTSP) Family
1.A.83  The SV40 Virus Viroporin VP2 (SV40 VP2) Family
1.A.84  The Calcium Homeostasis Modulator Ca2+ Channel (CALHM-C) Family
1.A.85  The Poliovirus 2B Viroporin (2B Viroporin) Family
1.A.86  The Human Papilloma Virus type 16 (HPV16) L2 Viroporin (L2 Viroporin) Family
1.A.87  The Mechanosensitive Calcium Channel (MCA) Family
1.A.88  The Fungal Potassium Channel (F-Kch) Family
1.A.89  The Human Coronavirus 229E Viroporin (229E Viroporin) Family
1.A.90  The Human Metapneumovirus (HMPV) Viroporin (HMPV-Viroporin) Family
1.A.91  The Cytoadherence-linked Asexual Protein 3.2 of Plasmodium falciparum (Clag3) Family
1.A.92  The Reovirus Viroporin VP10 (RVP10) Family
1.A.93  The Bluetongue Virus Non-Structural Protein 3 Viroporin (NS3) Family
1.A.94  The Rotavirus Non-structural Glycoprotein 4 Viroporin (NSP4) Family
1.A.95  The Ephemerovirus Viroporin (EVVP) Family
1.A.96  The Human Polyoma Virus Viroporin (PVVP) Family
1.A.97  The Human Papillomavirus type 16 E5 Viroporin (HPV-E5) Family
1.A.98  The Human T-Lymphotropic Virus 1 P13 protein (HTLV1-P13) Family
1.A.99  The Infectious Bronchitis Virus Envelope Small Membrane Protein E (IBV-E) Family
1.A.100  The Rhabdoviridae Putative Viroporin, U5 (RV-U5) Family
1.A.101  The Peroxisomal Pore-forming Pex11 (Pex11) Family
1.A.102  The Influenza A viroporin PB1-F2 (PB1-F2) Family
1.A.103  The Simian Virus 5 (Parainfluenza Virus 5) SH (SV5-SH) Family
1.A.104  The Proposed Flagellar Biosynthesis Na+ Channel, FlhA (FlhA) Family
1.A.105  The Mixed Lineage Kinase Domain-like (MLKL) Family
1.A.106  The Calcium Load-activated Calcium Channel (CLAC) Family
1.A.107  The Pore-forming Globin (Globin) Family
1.A.108  The Fibroblast Growth Factor 2 (FGF2) Family
1.A.109  The Interleukin 1 (IL1) Family
1.A.110  The Channel-forming Otopetrin (OTOP) Family
1.A.111  The Reactive Oxygen Species Modulator 1 (Romo1) Family
1.A.112  The Cyclin M Mg2+ Exporter (CNNM) Family
1.A.113  The Small Integral Membrane Protein (SIMP) Family
1.A.114  The Proton-activated Chloride Channel (PACC) Family
1.A.115  The Pore-forming NADPH-dependent 1-Acyldihydroxyacetone Phosphate Reductase (Ayr1) Family
1.A.116  The Pore-forming Porcine Reproductive and Respiratory Syndrome Virus Viroporin (PRRSV) Family
1.A.117  The Coronavirus Membrane Matrix-Protein (M-Protein) Family
1.A.118  The Plant Cycltide (Cyclotide) Family
1.A.119  The Stress-inducible Transmembrane Protein (TMPIT) Family
1.A.120  The Coronaviral Double Membrane Pore Complex (CoV-DMPC) Family
1.A.121  The Anterior Pharynx-defective Water Channel (APH-WC) Family
1.A.122  The Avian Encephalomyelitis Virus protein 3A (AEV-3A) Family
1.A.123  The LncRNA-encoded Pentameric Peptide Channel (LPPC) Family
1.A.124  The Small Mitochondrial Integral Membrane Protein (SMIM) Family
1.A.125  The Calicivirus NS1-2 Viroporin (NS1-2 VP) Family
1.A.126  The Mpv17/Pmp22 4 TMS Putative Channel (Mpv17) Family
1.A.127  The SARS-CoV-2 ORF7b Viroporin (ORF7b Viroporin) Family
1.A.128  The SARS-CoV-2 ORF10 Viroporin (ORF10 Viroporin) Family
1.A.129  The Mitochondrial Permeability Transition Pore (mPTP) Family
1.A.130  The Mildew-resistance Locus O (MLO) Family
1.A.131  The Putative TRP-like Channel (P-TRPL-Ch) Family
1.A.132  The Azolectin:Cytochrome C Pore (ACCP) Family
1.A.133  The Bacterial Csx28 Pore-forming (Csx28) Family
1.A.134  The Nutrient-sensing Ion-conducting Pore-forming-GerAA (NIP-GerAA) Family
1.A.135  The African Swine Fever Virus B117L Viroporin (B117L Viroporin) Family
1.A.136  The Type 10 Protein Secretion System (T10SS) Family
1.A.137  1.A.137. The Ductin Channel Complex (Ductin) Family
1.A.138  The Unnexin (Unx) Family
1.A.139  The Chromogranin B/Secretogranin-1 (CB/S1) Family
1.A.140  The Stimulator of Interferon Genes Protein (STING) Family
1.A.141  The Cyclic Oligonucleotide-based Antiphage Signaling System Cl- Channel Effector (CBASS-CCE) Family
1.A.142  The C20.5L Viroporin (C20.5L-VP) Family
1.A.143  The A15.5L Viroporin (A15.5L-VP) Family
1.A.144  The A15.5L Viroporin (A15.5L-VP) Family
1.A.145  The gp120 Viroporin (gp120-VP) Family
1.A.146  The Blood-Brain Barrier (BBB) Family
1.A.147  The CRISPR Effector, an Ion Channel Protein, Cam1 (Cam1) Family
1.A.148  The Toxoplasm Pore-forming Peptide (TPP) Family
1.A.149  The ORF3 Protein of Hepititis E Virus (ORF3-HEV) Family
1.A.150  The Virulence-associated Protein (plasmid) (VapA/B) Family
1.A.151  The Ubiquitous Insect Chemoreceptor (UICR or 7TMIC) Family
1.A.152  The Putative Ion Channel-Receptor (PICR) Family
1.A.153  The Putative Chemoreceptor (PCR) Family
1.A.154  The Tentonin or TMEM150 (TMEM150) Family
1.A.155  The Globular Ferritin Nanopore Sensor (GFNS) Family
1.A.156  The Sec61B Ca2+ Channel (Sec61B) Family
1.A.157  The b169l protein of african swine fever virus (b169l-asfv) family
1.A.158  Family 1.A.158
1.A.159  Family 1.A.159
1.A.160  The sh viroporin protein of mumps virus (shvp) family
1.A.161  The small cysteine-rich viroporin of potato mop-top virus (scv) family
1.A.162  Family 1.A.162
1.A.163  Family 1.A.163
1.A.165  Family 1.A.165
1.A.166  Family 1.A.166
1.A.167  Family 1.A.167
1.A.168  Family 1.A.168